BOC+PTCH2
Organism: Homo sapiens

Ligands in cell-cell communication lists:
- SHH (Sonic hedgehog protein): listed by OmniPath ligrecextra